Esomeprazole (INN)
KEGG drug D07917
Also called: Inexium paranova (TN)

[Properties]
Formula: C17H19N3O3S
Exact mass: 345.1147
Mol weight: 345.42

[Efficacy]
Antisecretory (gastric acid), Anti-ulcerative, Proton pump inhibitor

[Targets]
ATP4

[Pathways of the targets]
Oxidative phosphorylation (hsa00190)
Collecting duct acid secretion (hsa04966)
Gastric acid secretion (hsa04971)

[Metabolism]
Enzyme: CYP2C19; CYP3A4

[Class]
Gastrointestinal agent
DG01975  Agents for peptic ulcer
DG01646  Proton pump inhibitor (PPI)
Metabolizing enzyme substrate
DG01639  CYP2C19 substrate
DG01633  CYP3A/CYP3A4 substrate
DG02913  CYP3A4 substrate

[Classification]
Anatomical Therapeutic Chemical (ATC) classification > A ALIMENTARY TRACT AND METABOLISM > A02 DRUGS FOR ACID RELATED DISORDERS > A02B DRUGS FOR PEPTIC ULCER AND GASTRO-OESOPHAGEAL REFLUX DISEASE (GORD) > A02BC Proton pump inhibitors > A02BC05 Esomeprazole
Drug groups > Gastrointestinal agent > DG01975  Agents for peptic ulcer > DG01646  Proton pump inhibitor (PPI) > DG00023  Esomeprazole
Drug groups > Metabolizing enzyme substrate > DG01639  CYP2C19 substrate > DG00023  Esomeprazole
Drug groups > Metabolizing enzyme substrate > DG01633  CYP3A/CYP3A4 substrate > DG02913  CYP3A4 substrate > DG00023  Esomeprazole
Target-based classification of drugs > Enzymes > Hydrolases (EC3) > ATPase > ATP4
Drug metabolizing enzymes and transporters [br08309.html] > Drug metabolizing enzymes

[Comment]
Benzimidazole derivative
ATC code: A02BC05
Chemical structure group: DG00023
Product (DG00023): D01984<JP/US> D04056<US> D10120<US> D11114<US>

[Cross-references]
CAS: 119141-88-7
PubChem: 96024613
LigandBox: D07917
